Reaction: diphosphate + AMP + L-Arginyl-tRNA = ATP + L-arginine + a tRNAArg
Not balanced or not checked.
Compounds:
- diphosphate (MNXM11; chebi:33019), HO7P2, charge -3, SMILES [H]OP(=O)([O-])OP(=O)([O-])[O-]
- AMP (MNXM728294; chebi:456215), C10H12N5O7P, charge -2, SMILES NC1=NC=NC2=C1N=CN2[C@@H]1O[C@H](COP(=O)([O-])[O-])[C@@H](O)[C@H]1O
- L-Arginyl-tRNA (MNXM741231; seedM:cpd12036)
- ATP (MNXM3; chebi:30616), C10H12N5O13P3, charge -4, SMILES NC1=NC=NC2=C1N=CN2[C@@H]1O[C@H](COP(=O)([O-])OP(=O)([O-])OP(=O)([O-])[O-])[C@@H](O)[C@H]1O
- L-arginine (MNXM739527; chebi:32682), C6H15N4O2, charge 1, SMILES NC(=[NH2+])NCCC[C@H]([NH3+])C(=O)[O-]
- a tRNAArg (MNXM90751; metacycM:ARG-tRNAs), C28H34N11O21P3*, charge -3, SMILES [*]OP(=O)([O-])OC[C@H]1O[C@@H](N2C=CC(N)=NC2=O)[C@H](O)[C@@H]1OP(=O)([O-])OC[C@H]1O[C@@H](N2C=CC(N)=NC2=O)[C@H](O)[C@@H]1OP(=O)([O-])OC[C@H]1O[C@@H](N2C=NC3=C(N)N=CN=C32)[C@H](O)[C@@H]1O

The same reaction in each source database:
- ModelSEED: ATP + L-Arginine + tRNA(Arg) = PPi + AMP + H+ + L-Arginyl-tRNA

Names: L-Arginine:tRNA(Arg) ligase (AMP-forming); Arginyl-tRNA synthetase; R03646; arginine--trna ligase; Arginyl-tRNA synthetase, mitochondrial; ARGTRSm; arginine--tRNA ligase
EC numbers: 6.1.1.19 (arginine--tRNA ligase)
Source identifiers: ModelSEED rxn06432, ModelSEED rxn30352
MetaNetX MNXR153020
